Curated chemical-gene interactions, Comparative Toxicogenomics Database
Organism: Mus musculus

Interactions in context:
- the compound inhibits the reaction [[Tetradecanoylphorbol Acetate co-treated with Ionomycin] results in increased expression of IL2 mRNA] (PMID 16531003)
- the compound inhibits the reaction [[Tetradecanoylphorbol Acetate co-treated with Ionomycin] results in increased secretion of IL2 protein] (PMID 16531003)

Compound: anethole (MeSH C006578)
